One subsystem of Published model iJS747, a genome-scale metabolic model of Geobacter sulfurreducens PCA: 1 reaction and 2 genes.
The model file names no subsystems; reactions are grouped by the subsystem or pathway that their identifiers have in BiGG, VMH, KEGG or MetaCyc, so a group may be only a fragment of its pathway.

reaction | equation | compartment | EC | gene rule | PMID
4-amino-5-hydroxymethyl-2-methylpyrimidine synthetase | air + h2o -> 4ahmmp + gcald + 0.5 o2 + pi | cytoplasm | - | GSU0604 or GSU3005 | -

Genes: GSU0604, GSU3005

Subsystem: Thiamine metabolism